Na/Ca Exchange in Models for Pancreatic Beta-Cells (CellML model)

Publication: PMID 10388739

This is the original unchecked version of the model imported from the previous CellML model repository, 24-Jan-2006.
Pancreatic beta-cells have been the subject of both experimental and theoretical studies for several decades. One reason for this interest has been the essential role beta-cells play in glucose homeostasis - they are the only source of insulin that most cells require in order to take up and metabolise glucose, and impairment of beta-cell function contributes to diabetes. A major focus of theoretical work has been beta-cell dynamics, especially in the form of bursting electrical activity. The bursts consist of active phases of Ca2+-carrying action potentials alternating with silent phases of repolarisation and are accompanied by oscillations in cytosolic Ca2+, which drive pulses of insulin secretion. Hence [Ca2+]i regulation is of great importance due to its role as a secondary messenger in the stimulus-secretion coupling. Several transport mechanisms at the level of the plasma membrane are involved in this regulation, including L-type Ca2+ channels, Ca2+-ATPases and the Na+/Ca2+ exchange. This antiporter couples the energy released by the influx of Na+ ions down their electrochemical to the efflux of Ca2+ from the cytosol. In pancreatic beta-cells the physiological role of the Na+/Ca2+ remains unclear, but data suggest that it can regulate the burst duration.
In their 1999 study, David Gall and Isabella Susa use mathematical modelling to explore the impact of the activity of this transporter, both on the [Ca2+]i regulation and on the periodic bursting electrical activity. Specifically they tested the hypothesis that the Na+/Ca2+ exchange is able to modulate the plateau fraction, and hence the amount of insulin secreted. Gall and Susa tested this hypothesis by including INa/Ca in three single cell models differing in the identity of the slow variable controlling the bursting electrical activity (see below). In addition, they examined a possible link between Na+/Ca2+ exchange activity and glucose metabolism, finding that Na+/Ca2+ exchange can provide a physiological mechanism to increase the plateau fraction as the glucose concentration is raised. The mathematical models have been translated into CellML descriptions which can be downloaded in various formats as described in .
The complete original paper reference is cited below:
Effect of Na/Ca Exchange on Plateau Fraction and [Ca2+]i in Models for Bursting in Pancreatic Beta-Cells, David Gall and Isabella Susa, 1999, Biophysical Journal , 77, 45-53. (Full text and PDF versions of the article are available for Journal Members on the Biophysical Journal website.) PubMed ID: 10388739

Component membrane
  values: Cm = 5310 femtoF
  d(V)/dtime = (-(i_K + i_Ca + i_K_Ca + i_Na_Ca)) / Cm
Component rapidly_activating_K_current
  values: V_K = -75 millivolt, g_K = 2700 picoS
  i_K = g_K * n * (V - V_K)
Component rapidly_activating_K_current_n_gate
  values: lamda = 0.85, V_n = -15 millivolt, S_n = 5.6 millivolt, a = 65 millivolt, b = 20 millivolt, c = 6 millisecond, V_ = -75 millivolt
  d(n)/dtime = lamda * (n_infinity - n) / tau_n
  n_infinity = 1 / (1 + exp((V_n - V) / S_n))
  tau_n = c / (exp((V - V_) / a) + exp((V_ - V) / b))
Component calcium_current
  values: V_Ca = 25 millivolt, g_Ca = 1000 picoS
  i_Ca = g_Ca * m_infinity * (V - V_Ca)
Component calcium_current_m_gate
  values: V_m = -20 millivolt, S_m = 12 millivolt
  m_infinity = 1 / (1 + exp((V_m - V) / S_m))
Component calcium_activated_K_current
  values: g_K_Ca = 30000 picoS, K_d = 70 micromolar
  i_K_Ca = g_K_Ca * Ca_i / ((K_d + Ca_i) * (V - V_K))
Component Na_Ca_exchanger_current
  values: g_Na_Ca = 1000 picoS, K_1_2 = 1.5 micromolar, RT_F = 26.54 millivolt, nH = 5
  i_Na_Ca = g_Na_Ca * Ca_i^nH / ((K_1_2^nH + Ca_i^nH) * (V - V_Na_Ca))
  V_Na_Ca = RT_F * 3 * ln(Na_o / Na_i - ln(Ca_o / Ca_i))
Component ionic_concentrations
  values: Ca_o = 2600 micromolar, Na_i = 10 millimolar, Na_o = 140 millimolar, f = 0.001, k_Ca = 0.64 per millisecond, k_rel = 0.0006 per millisecond, k_pump = 0.2 per millisecond, alpha = 6e-05 mole per microlitre coulomb
  d(Ca_i)/dtime = f * ((-alpha) * (i_Ca - 2 * i_Na_Ca) - k_Ca * Ca_i) + k_rel * (Ca_ret - Ca_i) - k_pump * Ca_i
  d(Ca_ret)/dtime = (-k_rel) * (Ca_ret - Ca_i) + k_pump * Ca_i